Organism: Homo sapiens
Source: Surfaceome, subclasses

Members (6):
1. P2RX1, P2RX2, P2RX3, P2RX4, P2RX6, P2RX7

Category: ATP_gated_ion_channels;Channels;Ligand_gated_ion_channels